Pathway: galactarate degradation
Organism: Escherichia coli O8 (strain IAI1)

Class: Carbohydrate acid metabolism

Sub-pathway: D-glycerate from galactarate
Step 2 of 3: 5-keto-4-deoxy-D-glucarate aldolase, gene garL (ECIAI1_3274), UniProt B7M032, EC 4.1.2.20
  5-dehydro-4-deoxy-D-glucarate = 2-hydroxy-3-oxopropanoate + pyruvate [RHEA:27726]
  2-dehydro-3-deoxy-D-glucarate = 2-hydroxy-3-oxopropanoate + pyruvate [RHEA:10268]
  Cofactors: Mg(2+)
  Evidence for the pathway: by sequence model
